MNXR192340: cobalt-precorrin-8 methylmutase

Reaction: cobalt-precorrin-8 (MNXM1107794) = cob(II)yrinate (MNXM741356)
Mass and charge balanced.
EC numbers: 5.4.99.60 (cobalt-precorrin-8 methylmutase)

The same reaction in each source database:
- MetaCyc RXN-8768: cobalt-precorrin-8 => cobyrinate + H+
